Text mining of the figure suggests these Homo sapiens genes: FPR1, FLT3, F13A1, STAT3, KDR, CYP2C19, PTPN1, PSEN2, DRD2, NR3C2, DKK1, JAK2, GSK3B, DHFR, DRD3, TEK, GLRA1, PDGFRA, NR1H2, FABP3, NR3C1, SCARB1, NOX4, HMGCR, ADORA1, AR, FYN, MYLK, CTSL, SLC19A1, ACHE, PLA2G7, HTR2C, NPC1L1, TGM2, VDR, FLT1, SYK, APEX1, MAPK10, CNR1, CTSK, NCSTN, RAF1, BTK, HRH1, MAP2K2, ABCB1, APH1A, APH1B, NR1H3, AVPR2, HRH3, SELE, PIK3CD, LCK, QPCT, CDK1, CXCR2, EPHX2, PSENEN, CASR, DRD4, CHRM2, APOB, CNR2, KCNH2, EPHX1, PTGS1, CYP19A1, PPARA, NOS2, CDK5R1, CDK5, ELANE, CFTR, LYN, ESR2, PARP1, MME, HTR6, CDK4, SRC, MMP9, RET, SHBG, CRHR1, MDM2, FAAH, PSEN1, EPHA4, MIF, SLC6A2, PGR, SCN9A, F10, SLC6A4, RPS6KB1, CYP17A1, HTR2A, PRKCG, G6PD, ABL1, HDAC6, ESR1, BCHE, PPARG, NLRP3, PRKCA

Caption: Network construction for active ingredients and targets. The purple square denotes the bioactive compound of Ligusticum wallichii, while the yellow square signifies the shared targets between this compound and Alzheimer’s disease. The blue square indicates the signaling pathways associated with Alzheimer’s disease-related targets
Paper: Network Pharmacology and Molecular Docking Reveal Neuroprotective Potential of Ligusticum wallichii in Alzheimer’s Disease Therapy. Chanjuan Zhou, et al. Neuropsychiatr Dis Treat. 2025;21(NA). PMC12669057, F2
Pathway figure: Network construction for active ingredients and targets
